Organism: Pseudomonas aeruginosa PAO1
Source: PAMDB

## Proteins
Aromatic amino acid transport protein AroP (aroP, PA3000); Aromatic-amino-acid aminotransferase (tyrB, PA3139); Beta-ketoadipyl-CoA thiolase (paaJ, PA0228); Branched-chain-amino-acid aminotransferase (ilvE, PA5013); D-amino acid dehydrogenase small subunit (dadA, PA5304); Fatty acid oxidation complex subunit alpha (fadB, PA3014); P-protein (pheA, PA3166)

## Metabolites
(3S)-3-Hydroxyadipyl-CoA; 3-Hydroxybutyryl-CoA; 3-Oxo-5,6-dehydrosuberyl-CoA; 3-Oxoadipyl-CoA; 4-Hydroxybenzoic acid; 5-Carboxy-2-pentenoyl-CoA; Acetaldehyde; Acetoacetyl-CoA; Acetyl-CoA; Adenosine monophosphate; Adenosine triphosphate; Aldehyde; Ammonia; Butyryl-CoA; Carbon dioxide; Chorismate; Coenzyme A; D-Phenylalanine; Fumaric acid; Histidinol phosphate; Hydrogen ion; Hydrogen peroxide; Imidazole acetol-phosphate; L-Aspartic acid; L-Glutamate; L-Phenylalanine; L-Tyrosine; Malonyl-CoA; NAD; NADH; NADP; NADPH; Oxalacetic acid; Oxoglutaric acid; Oxygen; Phenylpyruvic acid; Prephenate; Pyridoxal 5'-phosphate; Pyrophosphate; Pyruvic acid; Succinic acid; Succinyl-CoA; Water; alpha-Ketoglutarate; ferroheme b

Pathway: Phenylalanine metabolism (PW000921, pae00360)